MNXR104192: Galactose/N-acetylglucosamine 6-O-sulfotransferase, Golgi apparatus

Reaction: adenosine 3',5'-bisphosphate (MNXM1103458) + Keratan sulfate II (core 4-linked) (MNXM7464) = 3'-phosphoadenylyl sulfate (MNXM1104555) + Keratan sulfate II biosynthesis, precursor 10 (MNXM12010)
Not balanced or not checked.
Compounds:
- adenosine 3',5'-bisphosphate (MNXM1103458; chebi:58343), C10H11N5O10P2, charge -4, SMILES NC1=NC=NC2=C1N=CN2[C@@H]1O[C@H](COP(=O)([O-])[O-])[C@@H](OP(=O)([O-])[O-])[C@H]1O
- Keratan sulfate II (core 4-linked) (MNXM7464; biggM:ksii_core4)
- 3'-phosphoadenylyl sulfate (MNXM1104555; chebi:58339), C10H11N5O13P2S, charge -4, SMILES NC1=NC=NC2=C1N=CN2[C@@H]1O[C@H](COP(=O)([O-])OS(=O)(=O)[O-])[C@@H](OP(=O)([O-])[O-])[C@H]1O
- Keratan sulfate II biosynthesis, precursor 10 (MNXM12010; biggM:ksii_core4_pre10)

The same reaction in each source database:
- BiGG S6T18g (Galactose/N-acetylglucosamine 6-O-sulfotransferase, Golgi apparatus): H+ + Keratan sulfate II (core 4-linked) + Adenosine 3',5'-bisphosphate = Keratan sulfate II biosynthesis, precursor 10 + 3'-Phosphoadenylyl sulfate
